# Signaling

Organism: Homo sapiens
Source: MitoCarta3.0 (Rath et al. 2021, PMID:33174596)

Members (9):
- MACROD1 (mono-ADP ribosylhydrolase 1): (matrix)
- SIRT3 (sirtuin 3): (matrix)
- CSKMT (citrate synthase lysine methyltransferase): (matrix)
- MUL1 (mitochondrial E3 ubiquitin protein ligase 1): (outer membrane)
- PINK1 (PTEN induced kinase 1): (outer membrane)
- MRS2 (magnesium transporter MRS2): (inner membrane)
- PPTC7 (protein phosphatase targeting COQ7): (matrix)
- DELE1 (DAP3 binding cell death enhancer 1): (inner membrane)
- FUNDC2 (FUN14 domain containing 2): (outer membrane)

Members (4):
BLOC1S1, MCRIP2, OCIAD2, LYPLA1

Further genes annotated to more specific terms (35):
SMDT1, SLC25A12, SLC25A3, PRKACA, ADCY10, SPHKAP, MAVS, SLC25A31, MICU1, AKAP1, SLC25A25, PDE2A, RHOT1, PPIF, SLC25A24, IFI27, MCU, ACOD1, AKAP10, SLC25A13, SLC25A23, SLC25A4, VDAC3, NLRX1, MICU2,
C1QBP, SLC8B1, SLC25A5, VDAC1, MCUB, LETM1, RHOT2, MICU3, SLC25A6, EFHD1

Parent terms: is a MitoCarta3.0 mitochondrial proteome
Child terms with annotated genes: Calcium homeostasis (24); Immune response (5); cAMP-PKA signaling (6)
